A biosynthetic gene cluster
Organism: Actinomadura hibisca (NCBI taxon 68565)
Biosynthetic class: PKS
Locus: EF151801.1
Annotation: completeness unknown, quality questionable.

Genes, in cluster order
- pdmP1 (ABM21735.1; 448 aa, - strand): PdmP1. predicted role: biosynthetic, additional; domains ATP-grasp, Dala_Dala_lig_C, ATP-grasp_3
- pdmP2 (ABM21736.1; 153 aa, - strand): PdmP2
- pdmP3 (ABM21737.1; 553 aa, - strand): PdmP3
- pdmY (ABM21738.1; 330 aa, - strand): PdmY. predicted role: biosynthetic, additional; domain order NAD_binding_4
- pdmX (ABM21739.1; 355 aa, - strand): PdmX. predicted role: biosynthetic, additional; domains NTP_transf_3
- pdmW (ABM21740.1; 401 aa, - strand): PdmW. predicted role: biosynthetic, additional; domains p450
- pdmV (ABM21741.1; 331 aa, + strand): PdmV. predicted role: biosynthetic, additional
- pdmU (ABM21742.1; 376 aa, + strand): PdmU. predicted role: biosynthetic, additional; domain order Aminotran_1_2
- pdmT (ABK58689.1; 339 aa, - strand): PdmT. predicted role: biosynthetic, additional
- pdmS (ABK58688.1; 437 aa, + strand): PdmS. predicted role: biosynthetic, additional; domains MGT
- pdmO (ABM21743.1; 238 aa, + strand): PdmO. predicted role: biosynthetic, additional
- pdmQ (ABK58687.1; 435 aa, - strand): PdmQ. predicted role: biosynthetic, additional; domains MGT
- pdmR1 (ABM21744.1; 347 aa, + strand): PdmR1. predicted role: transport
- pdmR2 (ABM21745.1; 259 aa, + strand): PdmR2. predicted role: transport
- pdmN (ABK58686.1; 620 aa, - strand): PdmN. predicted role: biosynthetic, additional; domains GATase_7, Asn_synthase
- pdmM (ABM21746.1; 153 aa, - strand): PdmM
- pdmL (ABK58685.1; 147 aa, + strand): PdmL. predicted role: biosynthetic, additional; domains MannoseP_isomer
- pdmA (ABM21747.1; 425 aa, + strand): PdmA. predicted role: biosynthetic; domain order PKS_KS(Iterative-KS)
- pdmB (ABM21748.1; 392 aa, + strand): PdmB. predicted role: biosynthetic; domain order PKS_KS(Iterative-KS)
- pdmC (ABM21749.1; 87 aa, + strand): PdmC. predicted role: biosynthetic, additional; domain order PP-binding
- pdmD (ABM21750.1; 153 aa, + strand): PdmD. predicted role: biosynthetic, additional; domain order Polyketide_cyc
- pdmE (ABM21751.1; 153 aa, + strand): PdmE
- pdmF (ABM21752.1; 341 aa, + strand): PdmF. predicted role: biosynthetic, additional
- pdmG (ABM21753.1; 246 aa, + strand): PdmG. predicted role: biosynthetic, additional; domain order PKS_KR
- pdmH (ABM21754.1; 113 aa, + strand): PdmH
- pdmI (ABM21755.1; 103 aa, + strand): PdmI
- pdmJ (ABM21756.1; 411 aa, - strand): PdmJ. predicted role: biosynthetic, additional; domains p450
- pdmK (ABM21757.1; 114 aa, + strand): PdmK. predicted role: biosynthetic, additional

References: PMID 18051306

This cluster makes pradimicin-A (MIBiG BGC0000256).

Compounds
- pradimicin-A: C40H44N2O18, 840.2589 Da; SMILES [H][C@](C)(NC(=O)C1=C(O)C2=C(C=C1C)[C@H](O[C@@H]1O[C@H](C)[C@H](NC)[C@H](O[C@@H]3OC[C@@H](O)[C@H](O)[C@H]3O)[C@H]1O)[C@@H](O)C1=CC3=C(C(O)=C21)C(=O)C1=C(C(O)=CC(OC)=C1)C3=O)C(O)=O; database ids npatlas:NPA08193